Biosynthesis of serratiochelin A, serratiochelin C, serratiochelin B in Serratia plymuthica

Organism: Serratia plymuthica (NCBI taxon 82996)
Biosynthetic class: NRPS, Type I
Locus: CP007439.1, positions 1526193-1541283
Annotation: completeness unknown, quality questionable.

Compounds
serratiochelin A: SMILES C[C@H]1OC(C2=C(O)C(O)=CC=C2)=N[C@@H]1C(=O)NCCCNC(=O)C1=C(O)C(O)=CC=C1; database ids npatlas:NPA032788
serratiochelin C: SMILES C[C@H]([C@@H](C(=O)NCCCNC(=O)C1=C(C(=CC=C1)O)O)N)OC(=O)C2=C(C(=CC=C2)O)O; database ids npatlas:NPA005944
serratiochelin B: SMILES C[C@@H]([C@@H](C(=O)NCCCNC(=O)C1=C(C(=CC=C1)O)O)NC(=O)C2=C(C(=CC=C2)O)O)O; database ids npatlas:NPA016361

Genes, in cluster order
sch_07280 (AHY06366.1; 290 aa, + strand): histidine kinase
sch_07285 (AHY06367.1; 367 aa, + strand): hypothetical protein
sch_07290 (AHY06368.1; 175 aa, + strand): isochorismatase. predicted role: biosynthetic, additional
sch_07295 (AHY06369.1; 248 aa, - strand): 3-oxoacyl-ACP reductase. predicted role: biosynthetic, additional; domain order PKS_KR
sch_07300 (AHY06370.1; 311 aa, + strand): LysR family transcriptional regulator. predicted role: regulatory
sch_07305 (AHY06371.1; 335 aa, + strand): tryptophanyl-tRNA synthetase
sch_07310 (AHY06372.1; 452 aa, - strand): L-galactonate transporter. predicted role: transport
sch_07315 (AHY06373.1; 301 aa, - strand): GntR family transcriptional regulator. predicted role: regulatory
sch_07320 (AHY06374.1; 341 aa, + strand): galactonate oxidoreductase. predicted role: biosynthetic, additional; domain order PKS_ER
sch_07325 (AHY06375.1; 277 aa, + strand): phosphonate ABC transporter ATP-binding protein. predicted role: transport
sch_07330 (AHY06376.1; 310 aa, + strand): phosphonate ABC transporter substrate-binding protein
sch_07335 (AHY06377.1; 287 aa, + strand): phosphonate ABC transporter permease. predicted role: transport
sch_07340 (AHY06378.1; 299 aa, + strand): phosphonate ABC transporter permease
sch_07345 (AHY06379.1; 154 aa, + strand): hypothetical protein

References: PMID 22830960, doi:10.1021/ja304941d